# T-box(Ala) regulon

Organism: Clostridium difficile 630
Source: RegPrecise 3
Regulator type: RNA regulatory element
Size: 1 genes in 1 operons
Method: comparative genomics reconstruction; positions are relative to the first gene's start codon

Regulated operons:
- alaS. Element: CAAATACAGTGATAA... at -305 (score 125.2). Genes: alaS (CD1282): Alanyl-tRNA synthetase (EC 6.1.1.7).

Biological process: Amino acid metabolism
Effector: Ala-tRNA
Regulator family: RF00230
Regulog: T-box(Ala) - Clostridiaceae
